Reaction: 1,2-Diacyl-sn-glycerol(16:1(9Z)/16:0) (MNXM1091520) + hexadecanoyl-CoA (MNXM1106160) = Triacylglycerol (16:1(9Z)/16:0/16:0) (MNXM1094190) + CoA (MNXM727276)
Not balanced or not checked.
Compounds:
- 1,2-Diacyl-sn-glycerol(16:1(9Z)/16:0) (MNXM1091520; biggM:12dgr1619Z160)
- hexadecanoyl-CoA (MNXM1106160; chebi:57379), C37H62N7O17P3S, charge -4, SMILES CCCCCCCCCCCCCCCC(=O)SCCNC(=O)CCNC(=O)[C@H](O)C(C)(C)COP(=O)([O-])OP(=O)([O-])OC[C@H]1O[C@@H](N2C=NC3=C2N=CN=C3N)[C@H](O)[C@@H]1OP(=O)([O-])[O-]
- Triacylglycerol (16:1(9Z)/16:0/16:0) (MNXM1094190; biggM:tag1619Z160160)
- CoA (MNXM727276; chebi:57287), C21H32N7O16P3S, charge -4, SMILES CC(C)(COP(=O)([O-])OP(=O)([O-])OC[C@H]1O[C@@H](N2C=NC3=C2N=CN=C3N)[C@H](O)[C@@H]1OP(=O)([O-])[O-])[C@@H](O)C(=O)NCCC(=O)NCCS

The same reaction in each source database:
- BiGG: Coenzyme A + Triacylglycerol (16:1(9Z)/16:0/16:0) = Palmitoyl-CoA (n-C16:0CoA) + 1,2-Diacyl-sn-glycerol(16:1(9Z)/16:0)

Names: Acyl-CoA: diacylglycerol acyltransferase (16:1(9Z)/16:0/16:0)

Source identifiers: BiGG ACOADAGAT_HDE_PALM_PALM_c
MetaNetX MNXR154289
